Reaction class: C1b-C1y:N1a+*+*-*+C1y+N1y:C1b-C1x; N1a-N1y:*+*-C1x+C1y:C1b-C1x
KEGG reaction class RC02193 (atom-type changes at the reaction centre, the different atoms and the matched atoms)

Substrate-product pairs
* Cadaverine / Lupinine
* Cadaverine / (-)-Sparteine
* Cadaverine / 17-Oxosparteine

Reactions
* Cadaverine <=> Lupinine (R08418)
* Cadaverine <=> (-)-Sparteine (R08419)
* 3 Cadaverine + 4 Pyruvate <=> 17-Oxosparteine + 4 L-Alanine + 3 H2O (R09048)

Pathways
* Tropane, piperidine and pyridine alkaloid biosynthesis (rn00960)
* Biosynthesis of secondary metabolites (rn01110)
